MNXR206610: reaction in the MetaNetX namespace

Reaction: 20,20-dihydroxyleukotriene B4(1-) (MNXM734700) = 20-oxo-leukotriene B4 (MNXM734719) + H2O (WATER)
Mass and charge balanced.
Compounds:
- 20,20-dihydroxyleukotriene B4(1-) (MNXM734700; chebi:133437), C20H31O6, charge -1, SMILES O=C([O-])CCC[C@H](O)/C=C\C=C\C=C\[C@H](O)C/C=C\CCCCC(O)O
- 20-oxo-leukotriene B4 (MNXM734719; biggM:CE2053), C20H29O5, charge -1, SMILES O=CCCCC/C=C\C[C@@H](O)C=CC=CC=C[C@@H](O)CCCC(=O)[O-]
- H2O (WATER; mnx:WATER), H2O, charge 0, SMILES [H]O[H]

The same reaction in each source database:
- VMH RE3017R: Water + 20-oxo-leukotriene B4 => 20-dihydroxyleukotriene B4
